EC 1.1.1.90: aryl-alcohol dehydrogenase

Other names: benzyl alcohol dehydrogenase; p-hydroxybenzyl alcohol dehydrogenase
Class: Oxidoreductases (EC 1.-.-.-) > Acting on the CH-OH group of donors (EC 1.1.-.-) > With NAD(+) or NADP(+) as acceptor (EC 1.1.1.-)
Reaction catalysed:
- an aromatic primary alcohol + NAD(+) = an aromatic aldehyde + NADH + H(+)
Rhea reactions: an aromatic primary alcohol + NAD(+) = an aromatic aldehyde + NADH + H(+) (RHEA:12076)
Comments:
- A group of enzymes with broad specificity toward primary alcohols with an aromatic or cyclohex-1-ene ring, but with low or no activity toward short-chain aliphatic alcohols.
Cofactors recorded on its proteins: Zn(2+) (7)

Swiss-Prot proteins (7 in 5 organisms):
- Acinetobacter guillouiae (Acinetobacter genomosp. 11): P46364
- Homo sapiens (Human): ADH1B (P00325), ADH1C (P00326)
- Pan troglodytes (Chimpanzee): ADH1B (Q5R1W2)
- Papio hamadryas (Hamadryas baboon): ADH1B (P14139), ADH1C (O97959)
- Pseudomonas putida (Arthrobacter siderocapsulatus): xylB (P39849)
